MNXR199335: UDP-3-O-acyl-N-acetylglucosamine deacetylase

Reaction: UDP-3-O-[(3R)-3-hydroxyacyl]-alpha-D-glucosamine (MNXM1563156) + acetate (MNXM26) = UDP-3-O-[(3R)-3-hydroxyacyl]-N-acetyl-alpha-D-glucosamine (MNXM1563157) + H2O (WATER)
Not balanced or not checked.
EC numbers: 3.5.1.108 (UDP-3-O-acyl-N-acetylglucosamine deacetylase)

The same reaction in each source database:
- MetaCyc RXN-22481: UDP-3-O-[(3R)-3-hydroxyacyl]-N-acetyl-alpha-D-glucosamine + H2O => UDP-3-O-[(3R)-3-hydroxyacyl]-alpha-D-glucosamine + acetate
